NADH dehydrogenase (ubiquinone) 1 alpha subcomplex subunit 13
KEGG ortholog K11353
Symbol: NDUFA13

## Pathways
- Oxidative phosphorylation (map00190)
- Metabolic pathways (map01100)
- Thermogenesis (map04714)
- Retrograde endocannabinoid signaling (map04723)
- Non-alcoholic fatty liver disease (map04932)
- Alzheimer disease (map05010)
- Parkinson disease (map05012)
- Amyotrophic lateral sclerosis (map05014)
- Huntington disease (map05016)
- Prion disease (map05020)
- Pathways of neurodegeneration - multiple diseases (map05022)
- Chemical carcinogenesis - reactive oxygen species (map05208)
- Diabetic cardiomyopathy (map05415)

## Modules
- NADH dehydrogenase (ubiquinone) 1 alpha subcomplex (M00146)

## Diseases
- Mitochondrial complex I deficiency (H00473)

## Genes in model organisms
- Homo sapiens (human): NDUFA13
- Mus musculus (house mouse): Ndufa13
- Drosophila melanogaster (fruit fly): ND-B16.6
- Caenorhabditis elegans (nematode): ndua-13
- Arabidopsis thaliana (thale cress): MEE4, AT2G33220
- Rattus norvegicus (rat): Ndufa13
- Danio rerio (zebrafish): ndufa13
- Oryza sativa japonica (Japanese rice): 4331914

## Cross-references
- TC: 3.D.1.6

## References
- Lufei C et al. GRIM-19, a death-regulatory gene product, suppresses Stat3 activity via functional interaction. EMBO J 22:1325-35 (2003) doi:10.1093/emboj/cdg135
